Reaction: S-Adenosyl-L-methionine + 7,8-Dichloro-1,2,3,4-tetrahydroisoquinoline <-> S-Adenosyl-L-homocysteine + N-Methyl-7,8-dichloro-1,2,3,4-tetrahydroisoquinoline (SABIO-RK)

Oryctolagus cuniculus: amine N-methyltransferase (EC 2.1.1.49), INMT (O97972). Source: Amine N-methyltransferases from rabbit liver (PMID 3949799).
  7,8-Dichloro-1,2,3,4-tetrahydroisoquinoline + S-Adenosyl-L-methionine => N-Methyl-7,8-dichloro-1,2,3,4-tetrahydroisoquinoline + S-Adenosyl-L-homocysteine; tissue liver; rate law Michaelis-Menten; pH 7.6, 37 °C; kcat 0.6667 s^-1, Km(7,8-Dichloro-1,2,3,4-tetrahydroisoquinoline) 1e-05 M, concentration(S-Adenosyl-L-methionine) 3.4e-05 M
  S-Adenosyl-L-methionine + 7,8-Dichloro-1,2,3,4-tetrahydroisoquinoline => S-Adenosyl-L-homocysteine + N-Methyl-7,8-dichloro-1,2,3,4-tetrahydroisoquinoline; tissue liver; rate law Michaelis-Menten; pH 7.6, 37 °C; concentration(S-Adenosyl-L-methionine) 3.4e-05 M, Km(7,8-Dichloro-1,2,3,4-tetrahydroisoquinoline) 0.002 M, kcat 3.667 s^-1